3-Fluorobenzoate: biotransformation pathway (enviPath, EAWAG-BBD)

3-Fluorobenzoic acid is a fluorinated organic compound. Little attention has been given to the biodegradation of these compounds. The uses of fluorinated aromatic compounds include herbicides, pesticides, insecticides, refrigerants, and anesthetics (B. D. Key, R. D. Howell, & C. S. Criddle (1997) Environ Sci Technol 31:2445-2454). Fluoroorganics are more stable than their chlorine analogues due to the stability of the C-F bond, which is 25 kcal/mol stronger than the C-Cl bond (D. F. McMillen & D. M. Golden (1982) Ann Rev Phys Chem 33:493). Fluoroorganics pose a potential human health concern. Industrial workers exposed to fluroorganics were shown to have higher serum organic fluorine concentrations than individuals not exposed to fluroorganics ([http://www.ncbi.nlm.nih.gov/pubmed/7405826|Ubel et al., 1980]). The health effects of acute fluoride toxicity are well known; however, it is unclear whether fluorinated organic compounds result in the same problems (Akiniwa. K. (1997) Fluoride 30(2): 89-104). In organisms that have been surveyed, metabolism of 2-fluorobenzoate and 4-fluorobenzoate is more common than that of 3-fluorobenzoate ([http://www.ncbi.nlm.nih.gov/pubmed/10919805|Song et al., 2000]). Two pathways of 3-fluorobenzoate degradation have been described. In one pathway, degradation is initiated by 1,2-dioxygenation of 3-fluorobenzoate to give 3-fluorohexadiene-cis,cis-1,2-diol-1-carboxylate. This is converted to 3-fluorocatechol, which is slowly metabolized to 2-fluoro-cis,cis-muconate, which is not metabolized further ([http://www.ncbi.nlm.nih.gov/pubmed/16345496|Schreiber et al., 1980]) , leading to accumulation of cytotoxic 3-fluorocatechol. Alternatively, metabolism can begin with 1,6-dioxygenation of 3-fluorobenzoate, which is converted to 5-fluorocyclohexadiene-cis,cis-1,2-diol-1-carboxylate and then sequentially to 4-fluorocatechol, 3-fluoro-cis,cis-muconate, and eventually oxoadipate, which can enter central metabolism (K. H. Engesser, G. Auling, J. Busse, & H.-J. Knackmuss (1990) Arch Microbiol 153:193-199). Fluoride is also released in this pathway. Both pathways are present in strains that metabolize 3-fluorobenzoate, but metabolic flux through each pathway varies among the organisms (Engesser et al., 1990). Cells of Acinetobacter calcoaceticus NCIB 8250 ([http://www.ncbi.nlm.nih.gov/pubmed/1182155|Clarke et al., 1975]) and Pseudomonas sp. B13 ([http://www.ncbi.nlm.nih.gov/pubmed/16345496|Schreiber et al., 1980]) grown on benzoate or 3-chlorobenzoate, respectively, metabolized 3-fluorobenzoate, but the strains could not grow on the compound as a carbon and energy source. In these organisms, the major pathway of 3-fluorobenzoate degradation begins with 1,2-dioxygenation. Strain FLB 300 (alpha-2-subclass of Proteobacteria, Agrobacterium-Rhizobium branch) (Engesser et al., 1990) and Sphingomonas sp. HB-1 ([http://www.ncbi.nlm.nih.gov/pubmed/15321683|Boersma et al., 2004]) were able to grow using 3-fluorobenzoate as a sole carbon and energy source. In these strains that can assimilate 3-fluorobenzoate, the major pathway begins with 1,6-dioxygenation of the substrate, thereby reducing the amount of the toxic 3-fluorocatechol intermediate that is produced.